Relations of Homo sapiens GFRA1 in Comparative Toxicogenomics Database, through Pathway Commons
Gene-to-gene relations here were derived automatically, often by joining two papers through a shared chemical. They need not mean that one gene acts on the other.

GFRA1 has its expression controlled by FGF8 [PMID 17085092]; NOG [PMID 27188386]; PPARA [PMID 19710929]; SHH [PMID 17085092].
GFRA1 is affected by 17beta-estradiol [PMID 16474171, 19167446, 19619570, 32145629]; 2,3,7,8-tetrachlorodibenzodioxine [PMID 19619570, 19770486, 21296121, 22298810, 23238561, 26290441 and 1 more]; Aflatoxin B2 alpha [PMID 30157460]; Arsenic [PMID 24675094, 25304211]; DDD [PMID 28263720]; DDE [PMID 28263720]; DDT [PMID 28263720]; Didecyldimethylammonium [PMID 32763356]; Enterolactone [PMID 19167446]; L-ascorbic acid [PMID 16443354]; N(alpha)-methyl-L-tryptophan [PMID 31054353]; O-methyleugenol [PMID 32234424]; Resveratrol [PMID 19167446]; aflatoxin B1 [PMID 30157460]; aldehyde [PMID 25014914]; aldrin [PMID 28263720]; all-trans-retinoic acid [PMID 16443354, 17085092]; aristolochic acid A [PMID 33212167]; belinostat [PMID 26272509, 27188386]; benzo[a]pyrene [PMID 19770486, 27901495, 30157460, 32234424]; benzo[a]pyrene diol epoxide I [PMID 20382639]; bisphenol A [PMID 16474171, 31601247, 32156529, 35598803]; butanal [PMID 26079696]; carbamazepine [PMID 25979313]; cisplatin [PMID 27392435].
GFRA1 is affected by coumestrol [PMID 19167446]; cyclosporin A [PMID 20106945, 21865292, 27989131]; dexamethasone [PMID 25047013]; dieldrin [PMID 28263720]; dorsomorphin [PMID 27188386]; endrin [PMID 28263720]; entinostat [PMID 26272509, 27188386]; fulvestrant [PMID 31601247]; genistein [PMID 16474171]; hexachlorocyclohexane [PMID 28263720]; lead(0) [PMID 31636367]; methylmercury chloride [PMID 28001369]; nickel atom [PMID 24768652, 25583101]; p-chloromercuribenzoic acid [PMID 26272509, 27188386]; paracetamol [PMID 29067470]; pentanal [PMID 26079696]; phenylmercury acetate [PMID 26272509, 27188386]; pirinixic acid [PMID 19710929]; polychlorobiphenyl [PMID 16474171]; potassium chromate [PMID 22714537]; propanal [PMID 26079696]; ribonucleotide; simvastatin [PMID 28263720]; sodium arsenite [PMID 22714537]; tert-butyl hydroperoxide [PMID 15336504].
GFRA1 is affected by trichostatin A [PMID 24935251, 26272509, 27188386]; triclosan [PMID 30510588]; valproic acid [PMID 17292431, 23179753, 24383497, 25192806, 25979313, 26272509 and 3 more]; vorinostat [PMID 26272509, 27188386].